Akap1 (MGI:MGI:104729)
Organism: Mus musculus
Type: Gene Ontology causal activity model

Other statements:
- Akap1 (located in mitochondrion (part of brain)) [high throughput direct assay: PMID 14651853]
- Akap1 (located in mitochondrion (part of heart)) [high throughput direct assay: PMID 14651853]
- Akap1 (located in mitochondrion (part of liver)) [high throughput direct assay: PMID 14651853]
- Akap1 (located in mitochondrion (part of metanephros)) [high throughput direct assay: PMID 14651853]
- Akap1 (located in mitochondrion) [high throughput direct assay: PMID 18614015]